The Marine Sponge Polytheonamide B (pThB) Family (TC 1.D.24)
============================================================

Transporter Classification Database family. Class 1: Channels/Pores; subclass 1.D: Non-Ribosomally Synthesized Channels.

Polytheonamide B, from the marine sponge, Theonella swinhoei, forms a β-helix that is stable in membranes (Oiki et al. 1997; Hamada et al. 2005). It forms channels with cation selectivity: H+ > Cs+ > Rb+ > K+ > Na+ (Oiki et al. 1997). Voltage-dependent transitions between brief openings and long closures were observed (Iwamoto et al. 2010; Matsuoka et al. 2011). It has been totally synthesized, and structural permutations have been designed (Ducho 2010; Inoue et al. 2010; Inoue 2011). Derivatives have been characterized with respect to their channel activities (Itoh et al. 2012; Shinohara et al. 2012). The vectorial insertion of polytheonamide B (pThB or pTB) into the membrane has been studied (Kalathingal et al. 2021). This family had previously been described under TC#s 1.D.33 and 1.D.105. Polytheonamide B folds into a β-helical conformation in lipid bilayers, generating a single-molecule channel that can transport monovalent cations (Pérez-Pérez et al. 2025).

Polytheonamide B (pTB), a highly cytotoxic polypeptide, is one of the most unusual nonribosomal peptides of sponge origin. pThB is a linear 48-residue peptide with alternating D- and L-amino acids and contains a total of eight types of nonproteinogenic amino acids. Hamada et al. 2010 determined the three-dimensional structure of pTB by NMR spectroscopy, structure calculation, and energy minimization. pThB adopts a single right-handed β(6.3)-helical structure in a 1:1 mixture of methanol/chloroform with a length of approximately 45 Å and a hydrophilic pore of ca. 4 Å inner diameter. These features indicate that pThB molecules form transmembrane channels that permeate monovalent cations as gramicidin A channels do. The strong cytotoxicity of pTB can be ascribed to its ability to form single molecule channels through biological membranes.

A cytotoxic peptide, polytheonamide B (pTB or pThB), from a symbiotic bacterium in the marine sponge, Theonella swinhoei, has been examined for the cytotoxic spectrum and specific activity to mammalian cells (Iwamoto et al., 2010). pTB is composed of alternative D- and L-amino acid residues throughout the 48-mer peptide. This suggests the formation of a β-helix similar to gramicidin channels. Planar bilayer experiments revealed that pTB forms monovalent cation-selective channels, being compatible with the inner pore diameter of 4Å for a β-helical structure. pTB penetrated vectorially into the membrane, formed a channel by means of a single molecule, and remained in the membrane. These functional properties may account for specific cytotoxic activity (Iwamoto et al., 2010). Functional analysis of synthetic substructures of polytheonamide B have been reported (Matsuoka et al., 2011).

pTB has more than half of its residues posttranslationally modified. Epimerization reactions result in alternating L- and D-amino acids that allow the peptide to adopt a helical conformation. Other posttranslational modifications include side chain hydroxylations and C- and N-methylations. N-methylations appear to be crucial for stability in a polar environment. They are the driving force for the formation of stable side chain hydrogen-bond chains that act as an 'exoskeleton' (Renevey and Riniker 2016).

Polytheonamide B (PThB) is a unique peptide natural product with an extremely complex structure, a channel-forming ability in vitro, and an extremely potent cytotoxicity (Hayata et al. 2018). The 48-mer sequence of PThB consists of alternating d,l-amino acids and possesses an array of sterically bulky beta-tetrasubstituted and hydrogen bond forming residues. These unusual structural features are believed to drive it to fold into a 4.5 nm long tube, form a transmembrane ion channel in plasma membranes, and exert cytotoxicity. Synthetic PThB was utilized for analysis of its cellular behavior. Reflecting its ion-channel function, its addition to cells rapidly diminished the potential across the plasma membrane, and it was also internalized into the cells, accumulating in acidic lysosomes, neutralizing the lysosomal pH gradient. Thus, it is capable of exerting two functions upon causing apoptotic cell death of mammalian cells: It induces free cation transport across the plasma as well as lysosomal membranes (Hayata et al. 2018).

The generalized reaction catalyzed by pTB is:

Monovalent cation (in) ⇌ Monovalent cation (out)